MNXR122931: sn-2 acyl-lipid omega-3 desaturase (ferredoxin)

Reaction: (9Z,12Z,15Z)-octadecatrienoyl-containing glycerolipid (MNXM15936) + 2 an oxidized ferredoxin [iron-sulfur] cluster (MNXM178) + 2 H2O (WATER) = 2 a reduced ferredoxin [iron-sulfur] cluster (MNXM169) + O2 (MNXM735438) + Linoleoyl-[glycerolipid] (MNXM8846)
Not balanced or not checked.
Compounds:
- (9Z,12Z,15Z)-octadecatrienoyl-containing glycerolipid (MNXM15936; chebi:90078), C18H29O*, charge 0, SMILES [*]C(=O)CCCCCCC/C=C\C/C=C\C/C=C\CC
- an oxidized ferredoxin [iron-sulfur] cluster (MNXM178; metacycM:Oxidized-ferredoxins), Fe2S2*8, charge 2, SMILES [*][*][Fe+3]1([*][*])[S-2][Fe+3]([*][*])([*][*])[S-2]1
- H2O (WATER; mnx:WATER), H2O, charge 0, SMILES [H]O[H]
- a reduced ferredoxin [iron-sulfur] cluster (MNXM169; metacycM:Reduced-ferredoxins), Fe2S2*8, charge 1, SMILES [*][*][Fe+2]1([*][*])[S-2][Fe+3]([*][*])([*][*])[S-2]1
- O2 (MNXM735438; chebi:15379), O2, charge 0, SMILES O=O
- Linoleoyl-[glycerolipid] (MNXM8846; keggC:C21529), C18H31O*, charge 0, SMILES [*]C(=O)CCCCCCC/C=C\C/C=C\CCCCC
EC numbers: 1.14.19.35 (sn-2 acyl-lipid omega-3 desaturase (ferredoxin))

The same reaction in each source database:
- MetaCyc RXN-9667: a [glycerolipid]-linoleate + 2 a reduced ferredoxin [iron-sulfur] cluster + dioxygen + 2 H+ => a [glycerolipid]-alpha-linolenate + 2 an oxidized ferredoxin [iron-sulfur] cluster + 2 H2O
